Organism: Homo sapiens
Assembly: Homodimer

Components:
STAT4 (Signal transducer and activator of transcription 4, UniProt Q14765), 2 copies

Reactome: R-HSA-8950759, R-HSA-8950602
Evidence: physical interaction evidence used in manual assertion (ECO:0000353); intact:EBI-25762777
References: PMID 15864272, PMID 24058793, PMID 18591661

Complex: STAT4 homodimer
Complex Portal accession: CPX-6050

Signal transducer and transcription activator that mediates cellular responses to interferons, interleukins and other growth factors.

Properties: Tyrosine phosphorylation enhances phosphor-Tyr:SH2 domain interactions and DNA-binding affinity.

Gene Ontology: DNA-binding transcription factor activity (GO:0003700); RNA polymerase II transcription regulator complex (GO:0090575); receptor signaling pathway via JAK-STAT (GO:0007259); RNA polymerase II transcription regulatory region sequence-specific DNA binding (GO:0000977); positive regulation of transcription by RNA polymerase II (GO:0045944)